MNXR118026: tRNA (pseudouridine(54)-N(1))-methyltransferase

Reaction: S-adenosyl-L-homocysteine + H(+) + an N1-methylpseudouridine54 in tRNA = a pseudouridine54 in tRNA + S-adenosyl-L-methionine
Mass and charge balanced.
Compounds:
- S-adenosyl-L-homocysteine (MNXM1102167; chebi:57856), C14H20N6O5S, charge 0, SMILES NC1=NC=NC2=C1N=CN2[C@@H]1O[C@H](CSCC[C@H]([NH3+])C(=O)[O-])[C@@H](O)[C@H]1O
- H(+) (MNXM1; mnx:PROTON), H, charge 1, SMILES [H+]
- an N1-methylpseudouridine54 in tRNA (MNXM741767; metacycM:tRNA-N1-methylpseudouridine-54), C10H12N2O12P2*2, charge -2, SMILES [*]OP(=O)([O-])OC[C@H]1O[C@@H](C2=CN(C)C(=O)NC2=O)[C@H](O)[C@@H]1OP(=O)([O-])O[*]
- a pseudouridine54 in tRNA (MNXM13183; metacycM:tRNA-pseudouridine-54), C9H10N2O12P2*2, charge -2, SMILES [*]OP(=O)([O-])OC[C@H]1O[C@@H](C2=CNC(=O)NC2=O)[C@H](O)[C@@H]1OP(=O)([O-])O[*]
- S-adenosyl-L-methionine (MNXM1363767; chebi:59789), C15H23N6O5S, charge 1, SMILES C[S+](CC[C@H]([NH3+])C(=O)[O-])C[C@H]1O[C@@H](N2C=NC3=C2N=CN=C3N)[C@H](O)[C@@H]1O
EC numbers: 2.1.1.257 (tRNA (pseudouridine(54)-N(1))-methyltransferase)

The same reaction in each source database:
- MetaCyc RXN-13326: S-adenosyl-L-methionine + a pseudouridine54 in tRNA => S-adenosyl-L-homocysteine + an N1-methylpseudouridine54 in tRNA + H+
